# L-arabinose transport system ATP-binding protein
KEGG ortholog K10539
Symbol: araG
EC: 7.5.2.12

Pathways
  ABC transporters (map02010)

Functional classification
  KEGG Orthology (KO) > Brite Hierarchies > Protein families: signaling and cellular processes > Transporters
  Enzymes > 7. Translocases > 7.5  Catalysing the translocation of carbohydrates and their derivatives > 7.5.2  Linked to the hydrolysis of a nucleoside triphosphate > 7.5.2.12  ABC-type L-arabinose transporter
  Transporters > ABC transporters, prokaryotic type > Saccharide, polyol, and lipid transporters > L-Arabinose transporter

Genes in model organisms
  Escherichia coli K-12 MG1655: araG

Cross-references
  COG: COG1129
  GO: 0015612
  TC: 3.A.1.2.2

References
  Scripture JB et al. High-affinity L-arabinose transport operon. Nucleotide sequence and analysis of gene products. J Mol Biol 197:37-46 (1987) PMID:2445996
  Kehres DG and Hogg RW. Escherichia coli K12 arabinose-binding protein mutants with altered transport properties. Protein Sci 1:1652-60 (1992) PMID:1304895
